# Histone acetyltransferase KAT2A (gene KAT2A, UniProt Q92830, HMDBP02536, locus 17q21); also called General control of amino acid synthesis protein 5-like 2, Histone acetyltransferase GCN5, HsGCN5, Lysine acetyltransferase 2A, STAF97

Organism: Homo sapiens
Type: enzyme
EC: 2.3.1.48, 2.3.1.-
Location: Nucleus
General function: Involved in N-acetyltransferase activity
Specific function: Functions as a histone acetyltransferase (HAT) to promote transcriptional activation. Acetylation of histones gives a specific tag for epigenetic transcription activation. Has significant histone acetyltransferase activity with core histones, but not with nucleosome core particles. In case of HIV-1 infection, it is recruited by the viral protein Tat. Regulates Tat's transactivating activity and may help inducing chromatin remodeling of proviral genes. Component of the ATAC complex, a complex with histone acetyltransferase activity on histones H3 and H4.
Domains: Bromodomain (PF00439), Acetyltransf_1 (PF00583), PCAF_N (PF06466)

## Reactions
Acetyl-CoA+[histone] = Coenzyme A+acetyl-[histone] (experimental data)

## Associated metabolites
Acetyl-CoA; Coenzyme A

## Pathways
Human T-cell leukemia virus 1 infection (map05166); Notch signaling pathway (map04330); Viral carcinogenesis (map05203)

## Gene Ontology
Biological process: virus-host interaction; cell proliferation; regulation of apoptotic process; in utero embryonic development; transcription from RNA polymerase II promoter; chromatin remodeling; regulation of transcription from RNA polymerase II promoter; multicellular organism growth; regulation of protein stability; somitogenesis; histone deubiquitination; histone H3-K14 acetylation; metencephalon development; midbrain development; neural tube closure; telencephalon development
Cellular component: Ada2/Gcn5/Ada3 transcription activator complex; STAGA complex; transcription factor TFTC complex
Component: organelle; membrane-bounded organelle; intracellular membrane-bounded organelle; nucleus
Function: catalytic activity; transferase activity; transferase activity, transferring acyl groups; transferase activity, transferring acyl groups other than amino-acyl groups; acyltransferase activity; acetyltransferase activity; n-acetyltransferase activity; lysine n-acetyltransferase activity; histone acetyltransferase activity
Molecular function: transcription coactivator activity; chromatin binding; H3 histone acetyltransferase activity; histone acetyltransferase activity (H4-K12 specific)
Process: metabolic process; cellular process; cellular component organization at cellular level; organelle organization; chromosome organization; chromatin organization; chromatin modification; covalent chromatin modification; histone modification; histone acetylation; biological regulation; regulation of biological process; regulation of metabolic process; regulation of macromolecule metabolic process; regulation of gene expression; regulation of transcription; regulation of transcription, dna-dependent

## References
PMID 15489334, PMID 15592455, PMID 8684459, PMID 14767476, PMID 18083107, PMID 11438666, PMID 8552087, PMID 9611240, PMID 11564863, PMID 10373431, PMID 10611234, PMID 11384967, PMID 18206972, PMID 19103755, PMID 11090279